Ortholog: RpiR family transcriptional regulator, repressor of rpiB and als operon
KEGG ortholog K23238
Symbol: rpiR, alsR

[Genes in model organisms]
  Escherichia coli K-12 MG1655: alsR
